biscognienyne B biosynthetic gene cluster (FunBGCs FBGC00157)

Organism: Biscogniauxia sp. 71-10-1-1
Core enzymes: PT (UbiA), PT (DMATS)

Genes, in cluster order
- bisA (QJQ82455.1; 434 aa, +): FAD-dependent monooxygenase BisA
- bisB (QJQ82456.1; 440 aa, +): DMATS-type prenyltransferase BisB
- bisC (QJQ82457.1; 216 aa, +): cupin domain-containing protein BisC
- bisD (QJQ82458.1; 419 aa, -): FAD-dependent monooxygenase BisD
- bisE (QJQ82459.1; 301 aa, -): short-chain dehydrogenase/reductase BisE
- bisF (QJQ82460.1; 272 aa, +): short-chain dehydrogenase/reductase BisF
- bisG (QJQ82461.1; 514 aa, -): FAD-linked oxidoreductase BisG
- bisH (QJQ82462.1; 493 aa, +): transcription factor BisH
- bisI (QJQ82463.1; 519 aa, -): cytochrome P450 monooxygenase BisI
- bisJ (QJQ82464.1; 345 aa, +): UbiA-like prenyltransferase BisJ
- bisK (QJQ82465.1; 706 aa, +): phenylalanine ammonia-lyase BisK

References: PMID 32364293, doi:10.1002/anie.202004364